Type: protein
Organism: Homo sapiens

Curated causal relations that act on it:
ADCYAP1R1 (Pituitary adenylate cyclase-activating polypeptide type I receptor) up-regulates the activity of [this protein] by binding.
  Evidence (PMID 37742189; Homo sapiens, HEK-293A cell; Subtype(s): GsL; Source: Martemyanov; Cell line: HEK293T (Martemyanov); % of 1' G protein subtype (GproteinDb merged): 100%): Here, we quantitatively measure the enzymatic activity of GPCRs in living cells and reveal the G protein selectivity of 124 GPCRs with the exact rank order of their G protein preference. Using this information, we establish a classification of GPCRs by functional selectivity, discover the existence of a G12/13-coupled receptor, G15-coupled receptors, and a variety of subclasses for Gi/o-, Gq-, and Gs-coupled receptors, culminating in development of the predictive algorithm of G protein selectivity.

ADORA2A (Adenosine receptor A2a) up-regulates the activity of [this protein] by binding.
  Evidence (PMID 37742189; Homo sapiens, HEK-293A cell; Subtype(s): GsL; Source: Bouvier, Martemyanov; Cell line: HEK293T (Bouvier, Martemyanov); % of 1' G protein subtype (GproteinDb merged): 100%): Here, we quantitatively measure the enzymatic activity of GPCRs in living cells and reveal the G protein selectivity of 124 GPCRs with the exact rank order of their G protein preference. Using this information, we establish a classification of GPCRs by functional selectivity, discover the existence of a G12/13-coupled receptor, G15-coupled receptors, and a variety of subclasses for Gi/o-, Gq-, and Gs-coupled receptors, culminating in development of the predictive algorithm of G protein selectivity.
  Evidence (PMID 35302493; Homo sapiens, HEK-293A cell; Subtype(s): GsL; Source: Bouvier, Martemyanov; Cell line: HEK293T (Bouvier, Martemyanov); % of 1' G protein subtype (GproteinDb merged): 100%): This study describes the development and validation of a genetically encoded ebBRET-based biosensor platform allowing live-cell mapping of GPCR-G protein coupling preferences covering 12 heterotrimeric G proteins. Profiling of 100 therapeutically relevant human GPCRs resulted in 1500 pathway-specific concentration-response curves and revealed a great diversity of coupling profiles ranging from exquisite selectivity to broad promiscuity.In our dataset, which is the first using unmodified GPCRs and Gα proteins (except for Gs), 29% of the receptors coupled to only one family, whereas others displayed more promiscuity by coupling to 2, 3, or 4 families (36%, 25%, and 10%, respectively).
  Evidence (PMID 31160049; Homo sapiens; GPCR-Ga dataset): Here we systematically quantified ligand-induced interactions between 148 GPCRs and all 11 unique G alpha subunit C-termini. For each receptor, we probed chimeric G alpha subunit activation via a transforming growth factor-alpha (TGF alpha) shedding response in HEK293 cells lacking endogenous Gq/11- and G12/13- signaling.   We defined positive coupling if any member of the subfamily scored LogRAi ≥ -1 and negative coupling if all of the members scored LogRAi < -1 (Figure 3A-B). ROC analysis gives AUC = 0.78 (Figure S4A) when considering high-confidence known coupling data and suggested a threshold of LogRAi ≥ -1.0 for defining true couplings.   The score associated to this interaction has a LogRAi ≥ -1.0.

ADORA2B (Adenosine receptor A2b) up-regulates the activity of [this protein] by binding.
  Evidence (PMID 37742189; Homo sapiens, HEK-293A cell; Subtype(s): GsL; Source: Bouvier, Martemyanov; Cell line: HEK293T (Bouvier, Martemyanov); % of 1' G protein subtype (GproteinDb merged): 89%): Here, we quantitatively measure the enzymatic activity of GPCRs in living cells and reveal the G protein selectivity of 124 GPCRs with the exact rank order of their G protein preference. Using this information, we establish a classification of GPCRs by functional selectivity, discover the existence of a G12/13-coupled receptor, G15-coupled receptors, and a variety of subclasses for Gi/o-, Gq-, and Gs-coupled receptors, culminating in development of the predictive algorithm of G protein selectivity.
  Evidence (PMID 35302493; Homo sapiens, HEK-293A cell; Subtype(s): GsL; Source: Bouvier, Martemyanov; Cell line: HEK293T (Bouvier, Martemyanov); % of 1' G protein subtype (GproteinDb merged): 89%): This study describes the development and validation of a genetically encoded ebBRET-based biosensor platform allowing live-cell mapping of GPCR-G protein coupling preferences covering 12 heterotrimeric G proteins. Profiling of 100 therapeutically relevant human GPCRs resulted in 1500 pathway-specific concentration-response curves and revealed a great diversity of coupling profiles ranging from exquisite selectivity to broad promiscuity.In our dataset, which is the first using unmodified GPCRs and Gα proteins (except for Gs), 29% of the receptors coupled to only one family, whereas others displayed more promiscuity by coupling to 2, 3, or 4 families (36%, 25%, and 10%, respectively).
  Evidence (PMID 31160049; Homo sapiens; GPCR-Ga dataset): Here we systematically quantified ligand-induced interactions between 148 GPCRs and all 11 unique G alpha subunit C-termini. For each receptor, we probed chimeric G alpha subunit activation via a transforming growth factor-alpha (TGF alpha) shedding response in HEK293 cells lacking endogenous Gq/11- and G12/13- signaling.   We defined positive coupling if any member of the subfamily scored LogRAi ≥ -1 and negative coupling if all of the members scored LogRAi < -1 (Figure 3A-B). ROC analysis gives AUC = 0.78 (Figure S4A) when considering high-confidence known coupling data and suggested a threshold of LogRAi ≥ -1.0 for defining true couplings.   The score associated to this interaction has a LogRAi ≥ -1.0.

ADRA1A (Alpha-1A adrenergic receptor) up-regulates the activity of [this protein] by binding.
  Evidence (PMID 35302493; Homo sapiens, HEK-293A cell; Subtype(s): GsL; Source: Bouvier, Martemyanov; Cell line: HEK293T (Bouvier, Martemyanov); % of 1' G protein subtype (GproteinDb merged): 53%): This study describes the development and validation of a genetically encoded ebBRET-based biosensor platform allowing live-cell mapping of GPCR-G protein coupling preferences covering 12 heterotrimeric G proteins. Profiling of 100 therapeutically relevant human GPCRs resulted in 1500 pathway-specific concentration-response curves and revealed a great diversity of coupling profiles ranging from exquisite selectivity to broad promiscuity.In our dataset, which is the first using unmodified GPCRs and Gα proteins (except for Gs), 29% of the receptors coupled to only one family, whereas others displayed more promiscuity by coupling to 2, 3, or 4 families (36%, 25%, and 10%, respectively).
  Evidence (PMID 31160049; Homo sapiens; GPCR-Ga dataset): Here we systematically quantified ligand-induced interactions between 148 GPCRs and all 11 unique G alpha subunit C-termini. For each receptor, we probed chimeric G alpha subunit activation via a transforming growth factor-alpha (TGF alpha) shedding response in HEK293 cells lacking endogenous Gq/11- and G12/13- signaling.   We defined positive coupling if any member of the subfamily scored LogRAi ≥ -1 and negative coupling if all of the members scored LogRAi < -1 (Figure 3A-B). ROC analysis gives AUC = 0.78 (Figure S4A) when considering high-confidence known coupling data and suggested a threshold of LogRAi ≥ -1.0 for defining true couplings.   The score associated to this interaction has a LogRAi ≥ -1.0.
  Evidence (PMID 37742189; Homo sapiens, HEK-293A cell; Subtype(s): GsL; Source: Bouvier, Martemyanov; Cell line: HEK293T (Bouvier, Martemyanov); % of 1' G protein subtype (GproteinDb merged): 53%): Here, we quantitatively measure the enzymatic activity of GPCRs in living cells and reveal the G protein selectivity of 124 GPCRs with the exact rank order of their G protein preference. Using this information, we establish a classification of GPCRs by functional selectivity, discover the existence of a G12/13-coupled receptor, G15-coupled receptors, and a variety of subclasses for Gi/o-, Gq-, and Gs-coupled receptors, culminating in development of the predictive algorithm of G protein selectivity.

ADRA1B (Alpha-1B adrenergic receptor) up-regulates the activity of [this protein] by binding.
  Evidence (PMID 31160049; Homo sapiens; GPCR-Ga dataset): Here we systematically quantified ligand-induced interactions between 148 GPCRs and all 11 unique G alpha subunit C-termini. For each receptor, we probed chimeric G alpha subunit activation via a transforming growth factor-alpha (TGF alpha) shedding response in HEK293 cells lacking endogenous Gq/11- and G12/13- signaling.   We defined positive coupling if any member of the subfamily scored LogRAi ≥ -1 and negative coupling if all of the members scored LogRAi < -1 (Figure 3A-B). ROC analysis gives AUC = 0.78 (Figure S4A) when considering high-confidence known coupling data and suggested a threshold of LogRAi ≥ -1.0 for defining true couplings.   The score associated to this interaction has a LogRAi ≥ -1.0.

ADRA1D (Alpha-1D adrenergic receptor) up-regulates the activity of [this protein] by binding.
  Evidence (PMID 31160049; Homo sapiens; GPCR-Ga dataset): Here we systematically quantified ligand-induced interactions between 148 GPCRs and all 11 unique G alpha subunit C-termini. For each receptor, we probed chimeric G alpha subunit activation via a transforming growth factor-alpha (TGF alpha) shedding response in HEK293 cells lacking endogenous Gq/11- and G12/13- signaling.   We defined positive coupling if any member of the subfamily scored LogRAi ≥ -1 and negative coupling if all of the members scored LogRAi < -1 (Figure 3A-B). ROC analysis gives AUC = 0.78 (Figure S4A) when considering high-confidence known coupling data and suggested a threshold of LogRAi ≥ -1.0 for defining true couplings.   The score associated to this interaction has a LogRAi ≥ -1.0.

ADRA2A (Alpha-2A adrenergic receptor) up-regulates the activity of [this protein] by binding.
  Evidence (PMID 35302493; Homo sapiens, HEK-293A cell; Subtype(s): GsL; Source: Bouvier; Cell line: HEK293T (Bouvier); % of 1' G protein subtype (GproteinDb merged): 14%): This study describes the development and validation of a genetically encoded ebBRET-based biosensor platform allowing live-cell mapping of GPCR-G protein coupling preferences covering 12 heterotrimeric G proteins. Profiling of 100 therapeutically relevant human GPCRs resulted in 1500 pathway-specific concentration-response curves and revealed a great diversity of coupling profiles ranging from exquisite selectivity to broad promiscuity.In our dataset, which is the first using unmodified GPCRs and Gα proteins (except for Gs), 29% of the receptors coupled to only one family, whereas others displayed more promiscuity by coupling to 2, 3, or 4 families (36%, 25%, and 10%, respectively).

ADRB1 (Beta-1 adrenergic receptor) up-regulates the activity of [this protein] by binding.
  Evidence (PMID 31160049; Homo sapiens; GPCR-Ga dataset): Here we systematically quantified ligand-induced interactions between 148 GPCRs and all 11 unique G alpha subunit C-termini. For each receptor, we probed chimeric G alpha subunit activation via a transforming growth factor-alpha (TGF alpha) shedding response in HEK293 cells lacking endogenous Gq/11- and G12/13- signaling.   We defined positive coupling if any member of the subfamily scored LogRAi ≥ -1 and negative coupling if all of the members scored LogRAi < -1 (Figure 3A-B). ROC analysis gives AUC = 0.78 (Figure S4A) when considering high-confidence known coupling data and suggested a threshold of LogRAi ≥ -1.0 for defining true couplings.   The score associated to this interaction has a LogRAi ≥ -1.0.
  Evidence (PMID 37742189; Homo sapiens, HEK-293A cell; Subtype(s): GsL; Source: Bouvier, Martemyanov; Cell line: HEK293T (Bouvier, Martemyanov); % of 1' G protein subtype (GproteinDb merged): 100%): Here, we quantitatively measure the enzymatic activity of GPCRs in living cells and reveal the G protein selectivity of 124 GPCRs with the exact rank order of their G protein preference. Using this information, we establish a classification of GPCRs by functional selectivity, discover the existence of a G12/13-coupled receptor, G15-coupled receptors, and a variety of subclasses for Gi/o-, Gq-, and Gs-coupled receptors, culminating in development of the predictive algorithm of G protein selectivity.
  Evidence (PMID 35302493; Homo sapiens, HEK-293A cell; Subtype(s): GsL; Source: Bouvier, Martemyanov; Cell line: HEK293T (Bouvier, Martemyanov); % of 1' G protein subtype (GproteinDb merged): 100%): This study describes the development and validation of a genetically encoded ebBRET-based biosensor platform allowing live-cell mapping of GPCR-G protein coupling preferences covering 12 heterotrimeric G proteins. Profiling of 100 therapeutically relevant human GPCRs resulted in 1500 pathway-specific concentration-response curves and revealed a great diversity of coupling profiles ranging from exquisite selectivity to broad promiscuity.In our dataset, which is the first using unmodified GPCRs and Gα proteins (except for Gs), 29% of the receptors coupled to only one family, whereas others displayed more promiscuity by coupling to 2, 3, or 4 families (36%, 25%, and 10%, respectively).

ADRB2 (Beta-2 adrenergic receptor) up-regulates the activity of [this protein] by binding.
  Evidence (PMID 14500986; Homo sapiens): We have found that signaling via the erythrocyte beta2-adrenergic receptor and heterotrimeric guanine nucleotide-binding protein (Galphas) regulated the entry of the human malaria parasite Plasmodium falciparum.
  Evidence (PMID 31160049; Homo sapiens; GPCR-Ga dataset): Here we systematically quantified ligand-induced interactions between 148 GPCRs and all 11 unique G alpha subunit C-termini. For each receptor, we probed chimeric G alpha subunit activation via a transforming growth factor-alpha (TGF alpha) shedding response in HEK293 cells lacking endogenous Gq/11- and G12/13- signaling.   We defined positive coupling if any member of the subfamily scored LogRAi ≥ -1 and negative coupling if all of the members scored LogRAi < -1 (Figure 3A-B). ROC analysis gives AUC = 0.78 (Figure S4A) when considering high-confidence known coupling data and suggested a threshold of LogRAi ≥ -1.0 for defining true couplings.   The score associated to this interaction has a LogRAi ≥ -1.0.
  Evidence (PMID 31142646; Homo sapiens, HEK-293A cell; Subtype(s): GsL; Source: Lambert; Cell line: HEK293 (Lambert); % of 1' G protein subtype (GproteinDb merged): 100%): Here, we directly assess coupling between 14 representative GPCRs and 16 Gα subunits, including one wild-type Gα subunit from each of the four families and 12 chimeras with exchanged C termini. We use a sensitive bioluminescence resonance energy transfer (BRET) assay that provides control over both ligand and nucleotide binding, and allows direct comparison across G protein families. We find that the Gs- and Gq-coupled receptors we studied are relatively promiscuous and always couple to some extent to Gi1 heterotrimers. In contrast, Gi-coupled receptors are more selective. Our results with Gα subunit chimeras show that the Gα C terminus is important for coupling selectivity, but no more so than the Gα subunit core.
  Evidence (PMID 35302493; Homo sapiens, HEK-293A cell; Subtype(s): GsL, GsS; Source: Bouvier, Lambert, Martemyanov, Roth; Cell line: HEK293T (Bouvier, Martemyanov, Roth); HEK293 (Lambert); % of 1' G protein subtype (GproteinDb merged): 96%): This study describes the development and validation of a genetically encoded ebBRET-based biosensor platform allowing live-cell mapping of GPCR-G protein coupling preferences covering 12 heterotrimeric G proteins. Profiling of 100 therapeutically relevant human GPCRs resulted in 1500 pathway-specific concentration-response curves and revealed a great diversity of coupling profiles ranging from exquisite selectivity to broad promiscuity.In our dataset, which is the first using unmodified GPCRs and Gα proteins (except for Gs), 29% of the receptors coupled to only one family, whereas others displayed more promiscuity by coupling to 2, 3, or 4 families (36%, 25%, and 10%, respectively).
  Evidence (PMID 37742189; Homo sapiens, HEK-293A cell; Subtype(s): GsL, GsS; Source: Bouvier, Lambert, Martemyanov, Roth; Cell line: HEK293T (Bouvier, Martemyanov, Roth); HEK293 (Lambert); % of 1' G protein subtype (GproteinDb merged): 96%): Here, we quantitatively measure the enzymatic activity of GPCRs in living cells and reveal the G protein selectivity of 124 GPCRs with the exact rank order of their G protein preference. Using this information, we establish a classification of GPCRs by functional selectivity, discover the existence of a G12/13-coupled receptor, G15-coupled receptors, and a variety of subclasses for Gi/o-, Gq-, and Gs-coupled receptors, culminating in development of the predictive algorithm of G protein selectivity.

ADRB3 (Beta-3 adrenergic receptor) up-regulates the activity of [this protein] by binding.
  Evidence (PMID 31160049; Homo sapiens; GPCR-Ga dataset): Here we systematically quantified ligand-induced interactions between 148 GPCRs and all 11 unique G alpha subunit C-termini. For each receptor, we probed chimeric G alpha subunit activation via a transforming growth factor-alpha (TGF alpha) shedding response in HEK293 cells lacking endogenous Gq/11- and G12/13- signaling.   We defined positive coupling if any member of the subfamily scored LogRAi ≥ -1 and negative coupling if all of the members scored LogRAi < -1 (Figure 3A-B). ROC analysis gives AUC = 0.78 (Figure S4A) when considering high-confidence known coupling data and suggested a threshold of LogRAi ≥ -1.0 for defining true couplings.   The score associated to this interaction has a LogRAi ≥ -1.0.
  Evidence (PMID 37742189; Homo sapiens, HEK-293A cell; Subtype(s): GsL; Source: Martemyanov; Cell line: HEK293T (Martemyanov); % of 1' G protein subtype (GproteinDb merged): 100%): Here, we quantitatively measure the enzymatic activity of GPCRs in living cells and reveal the G protein selectivity of 124 GPCRs with the exact rank order of their G protein preference. Using this information, we establish a classification of GPCRs by functional selectivity, discover the existence of a G12/13-coupled receptor, G15-coupled receptors, and a variety of subclasses for Gi/o-, Gq-, and Gs-coupled receptors, culminating in development of the predictive algorithm of G protein selectivity.

AVPR1A (Vasopressin V1a receptor) up-regulates the activity of [this protein] by binding.
  Evidence (PMID 31160049; Homo sapiens; GPCR-Ga dataset): Here we systematically quantified ligand-induced interactions between 148 GPCRs and all 11 unique G alpha subunit C-termini. For each receptor, we probed chimeric G alpha subunit activation via a transforming growth factor-alpha (TGF alpha) shedding response in HEK293 cells lacking endogenous Gq/11- and G12/13- signaling.   We defined positive coupling if any member of the subfamily scored LogRAi ≥ -1 and negative coupling if all of the members scored LogRAi < -1 (Figure 3A-B). ROC analysis gives AUC = 0.78 (Figure S4A) when considering high-confidence known coupling data and suggested a threshold of LogRAi ≥ -1.0 for defining true couplings.   The score associated to this interaction has a LogRAi ≥ -1.0.

AVPR1B (Vasopressin V1b receptor) up-regulates the activity of [this protein] by binding.
  Evidence (PMID 31160049; Homo sapiens; GPCR-Ga dataset): Here we systematically quantified ligand-induced interactions between 148 GPCRs and all 11 unique G alpha subunit C-termini. For each receptor, we probed chimeric G alpha subunit activation via a transforming growth factor-alpha (TGF alpha) shedding response in HEK293 cells lacking endogenous Gq/11- and G12/13- signaling.   We defined positive coupling if any member of the subfamily scored LogRAi ≥ -1 and negative coupling if all of the members scored LogRAi < -1 (Figure 3A-B). ROC analysis gives AUC = 0.78 (Figure S4A) when considering high-confidence known coupling data and suggested a threshold of LogRAi ≥ -1.0 for defining true couplings.   The score associated to this interaction has a LogRAi ≥ -1.0.

AVPR2 (Vasopressin V2 receptor) up-regulates the activity of [this protein] by binding.
  Evidence (PMID 31160049; Homo sapiens; GPCR-Ga dataset): Here we systematically quantified ligand-induced interactions between 148 GPCRs and all 11 unique G alpha subunit C-termini. For each receptor, we probed chimeric G alpha subunit activation via a transforming growth factor-alpha (TGF alpha) shedding response in HEK293 cells lacking endogenous Gq/11- and G12/13- signaling.   We defined positive coupling if any member of the subfamily scored LogRAi ≥ -1 and negative coupling if all of the members scored LogRAi < -1 (Figure 3A-B). ROC analysis gives AUC = 0.78 (Figure S4A) when considering high-confidence known coupling data and suggested a threshold of LogRAi ≥ -1.0 for defining true couplings.   The score associated to this interaction has a LogRAi ≥ -1.0.
  Evidence (PMID 31142646; Homo sapiens, HEK-293A cell; Subtype(s): GsL; Source: Lambert; Cell line: HEK293 (Lambert); % of 1' G protein subtype (GproteinDb merged): 2%): Here, we directly assess coupling between 14 representative GPCRs and 16 Gα subunits, including one wild-type Gα subunit from each of the four families and 12 chimeras with exchanged C termini. We use a sensitive bioluminescence resonance energy transfer (BRET) assay that provides control over both ligand and nucleotide binding, and allows direct comparison across G protein families. We find that the Gs- and Gq-coupled receptors we studied are relatively promiscuous and always couple to some extent to Gi1 heterotrimers. In contrast, Gi-coupled receptors are more selective. Our results with Gα subunit chimeras show that the Gα C terminus is important for coupling selectivity, but no more so than the Gα subunit core.
  Evidence (PMID 37742189; Homo sapiens, HEK-293A cell; Subtype(s): GsL; Source: Bouvier, Lambert, Martemyanov; Cell line: HEK293T (Bouvier, Martemyanov); HEK293 (Lambert); % of 1' G protein subtype (GproteinDb merged): 75%): Here, we quantitatively measure the enzymatic activity of GPCRs in living cells and reveal the G protein selectivity of 124 GPCRs with the exact rank order of their G protein preference. Using this information, we establish a classification of GPCRs by functional selectivity, discover the existence of a G12/13-coupled receptor, G15-coupled receptors, and a variety of subclasses for Gi/o-, Gq-, and Gs-coupled receptors, culminating in development of the predictive algorithm of G protein selectivity.

Adrenomedullin receptor AM1 complex (complex: RAMP2, CALCRL) up-regulates the activity of [this protein] by binding.
  Evidence (PMID 12196109; Homo sapiens): Adrenomedullin is a vascular tissue peptide and a member of the calcitonin family of peptides, which includes calcitonin, calcitonin-gene-related peptide (CGRP) and amylin. Its many biological actions are mediated via CGRP type 1 (CGRP(1)) receptors and by specific adrenomedullin receptors. Although the pharmacology of these receptors is distinct, they are both represented in molecular terms by the type II family G-protein-coupled receptor, calcitonin-receptor-like receptor (CRLR). The specificity here is defined by co-expression of receptor-activity-modifying proteins (RAMPs). CGRP(1) receptors are represented by CRLR and RAMP1, and specific adrenomedullin receptors by CRLR and RAMP2 or 3.

Adrenomedullin receptor AM2 complex (complex: RAMP3, CALCRL) up-regulates the activity of [this protein] by binding.
  Evidence (PMID 12196109; Homo sapiens): Adrenomedullin is a vascular tissue peptide and a member of the calcitonin family of peptides, which includes calcitonin, calcitonin-gene-related peptide (CGRP) and amylin. Its many biological actions are mediated via CGRP type 1 (CGRP(1)) receptors and by specific adrenomedullin receptors. Although the pharmacology of these receptors is distinct, they are both represented in molecular terms by the type II family G-protein-coupled receptor, calcitonin-receptor-like receptor (CRLR). The specificity here is defined by co-expression of receptor-activity-modifying proteins (RAMPs). CGRP(1) receptors are represented by CRLR and RAMP1, and specific adrenomedullin receptors by CRLR and RAMP2 or 3.

Amylin receptor 1 complex (complex: RAMP1, CALCR) up-regulates the activity of [this protein] by binding.
  Evidence (PMID 35324283; Homo sapiens): Amylin receptors (AMYRs) are heterodimers of the calcitonin (CT) receptor (CTR) and one of three receptor activity-modifying proteins (RAMPs), AMY1R, AMY2R, and AMY3R.

Amylin receptor 2 complex (complex: RAMP2, CALCR) up-regulates the activity of [this protein] by binding.
  Evidence (PMID 35324283; Homo sapiens): Amylin receptors (AMYRs) are heterodimers of the calcitonin (CT) receptor (CTR) and one of three receptor activity-modifying proteins (RAMPs), AMY1R, AMY2R, and AMY3R.

Amylin receptor 3 complex (complex: CALCR, RAMP3) up-regulates the activity of [this protein] by binding.
  Evidence (PMID 35324283; Homo sapiens): Amylin receptors (AMYRs) are heterodimers of the calcitonin (CT) receptor (CTR) and one of three receptor activity-modifying proteins (RAMPs), AMY1R, AMY2R, and AMY3R.

BDKRB1 (B1 bradykinin receptor) up-regulates the activity of [this protein] by binding.
  Evidence (PMID 31160049; Homo sapiens; GPCR-Ga dataset): Here we systematically quantified ligand-induced interactions between 148 GPCRs and all 11 unique G alpha subunit C-termini. For each receptor, we probed chimeric G alpha subunit activation via a transforming growth factor-alpha (TGF alpha) shedding response in HEK293 cells lacking endogenous Gq/11- and G12/13- signaling.   We defined positive coupling if any member of the subfamily scored LogRAi ≥ -1 and negative coupling if all of the members scored LogRAi < -1 (Figure 3A-B). ROC analysis gives AUC = 0.78 (Figure S4A) when considering high-confidence known coupling data and suggested a threshold of LogRAi ≥ -1.0 for defining true couplings.   The score associated to this interaction has a LogRAi ≥ -1.0.

CALCR (Calcitonin receptor) up-regulates the activity of [this protein] by binding.
  Evidence (PMID 37742189; Homo sapiens, HEK-293A cell; Subtype(s): GsL; Source: Bouvier, Martemyanov; Cell line: HEK293T (Bouvier, Martemyanov); % of 1' G protein subtype (GproteinDb merged): 100%): Here, we quantitatively measure the enzymatic activity of GPCRs in living cells and reveal the G protein selectivity of 124 GPCRs with the exact rank order of their G protein preference. Using this information, we establish a classification of GPCRs by functional selectivity, discover the existence of a G12/13-coupled receptor, G15-coupled receptors, and a variety of subclasses for Gi/o-, Gq-, and Gs-coupled receptors, culminating in development of the predictive algorithm of G protein selectivity.
  Evidence (PMID 35302493; Homo sapiens, HEK-293A cell; Subtype(s): GsL; Source: Bouvier, Martemyanov; Cell line: HEK293T (Bouvier, Martemyanov); % of 1' G protein subtype (GproteinDb merged): 100%): This study describes the development and validation of a genetically encoded ebBRET-based biosensor platform allowing live-cell mapping of GPCR-G protein coupling preferences covering 12 heterotrimeric G proteins. Profiling of 100 therapeutically relevant human GPCRs resulted in 1500 pathway-specific concentration-response curves and revealed a great diversity of coupling profiles ranging from exquisite selectivity to broad promiscuity.In our dataset, which is the first using unmodified GPCRs and Gα proteins (except for Gs), 29% of the receptors coupled to only one family, whereas others displayed more promiscuity by coupling to 2, 3, or 4 families (36%, 25%, and 10%, respectively).

CALCRL (Calcitonin gene-related peptide type 1 receptor) up-regulates the activity of [this protein] by binding.
  Evidence (PMID 37742189; Homo sapiens, HEK-293A cell; Subtype(s): GsL; Source: Martemyanov; Cell line: HEK293T (Martemyanov); % of 1' G protein subtype (GproteinDb merged): 100%): Here, we quantitatively measure the enzymatic activity of GPCRs in living cells and reveal the G protein selectivity of 124 GPCRs with the exact rank order of their G protein preference. Using this information, we establish a classification of GPCRs by functional selectivity, discover the existence of a G12/13-coupled receptor, G15-coupled receptors, and a variety of subclasses for Gi/o-, Gq-, and Gs-coupled receptors, culminating in development of the predictive algorithm of G protein selectivity.

CCKAR (Cholecystokinin receptor type A) up-regulates the activity of [this protein] by binding.
  Evidence (PMID 37742189; Homo sapiens, HEK-293A cell; Subtype(s): GsL; Source: Bouvier, Martemyanov; Cell line: HEK293T (Bouvier, Martemyanov); % of 1' G protein subtype (GproteinDb merged): 44%): Here, we quantitatively measure the enzymatic activity of GPCRs in living cells and reveal the G protein selectivity of 124 GPCRs with the exact rank order of their G protein preference. Using this information, we establish a classification of GPCRs by functional selectivity, discover the existence of a G12/13-coupled receptor, G15-coupled receptors, and a variety of subclasses for Gi/o-, Gq-, and Gs-coupled receptors, culminating in development of the predictive algorithm of G protein selectivity.
  Evidence (PMID 31160049; Homo sapiens; GPCR-Ga dataset): Here we systematically quantified ligand-induced interactions between 148 GPCRs and all 11 unique G alpha subunit C-termini. For each receptor, we probed chimeric G alpha subunit activation via a transforming growth factor-alpha (TGF alpha) shedding response in HEK293 cells lacking endogenous Gq/11- and G12/13- signaling.   We defined positive coupling if any member of the subfamily scored LogRAi ≥ -1 and negative coupling if all of the members scored LogRAi < -1 (Figure 3A-B). ROC analysis gives AUC = 0.78 (Figure S4A) when considering high-confidence known coupling data and suggested a threshold of LogRAi ≥ -1.0 for defining true couplings.   The score associated to this interaction has a LogRAi ≥ -1.0.
  Evidence (PMID 35302493; Homo sapiens, HEK-293A cell; Subtype(s): GsL; Source: Bouvier, Martemyanov; Cell line: HEK293T (Bouvier, Martemyanov); % of 1' G protein subtype (GproteinDb merged): 44%): This study describes the development and validation of a genetically encoded ebBRET-based biosensor platform allowing live-cell mapping of GPCR-G protein coupling preferences covering 12 heterotrimeric G proteins. Profiling of 100 therapeutically relevant human GPCRs resulted in 1500 pathway-specific concentration-response curves and revealed a great diversity of coupling profiles ranging from exquisite selectivity to broad promiscuity.In our dataset, which is the first using unmodified GPCRs and Gα proteins (except for Gs), 29% of the receptors coupled to only one family, whereas others displayed more promiscuity by coupling to 2, 3, or 4 families (36%, 25%, and 10%, respectively).

CCKBR (Gastrin/cholecystokinin type B receptor) up-regulates the activity of [this protein] by binding.
  Evidence (PMID 31160049; Homo sapiens; GPCR-Ga dataset): Here we systematically quantified ligand-induced interactions between 148 GPCRs and all 11 unique G alpha subunit C-termini. For each receptor, we probed chimeric G alpha subunit activation via a transforming growth factor-alpha (TGF alpha) shedding response in HEK293 cells lacking endogenous Gq/11- and G12/13- signaling.   We defined positive coupling if any member of the subfamily scored LogRAi ≥ -1 and negative coupling if all of the members scored LogRAi < -1 (Figure 3A-B). ROC analysis gives AUC = 0.78 (Figure S4A) when considering high-confidence known coupling data and suggested a threshold of LogRAi ≥ -1.0 for defining true couplings.   The score associated to this interaction has a LogRAi ≥ -1.0.

CGRP receptor complex (complex: RAMP1, CALCRL) up-regulates the activity of [this protein] by binding.
  Evidence (PMID 12196109; Homo sapiens): CGRP(1) receptors are represented by CRLR and RAMP1, and specific adrenomedullin receptors by CRLR and RAMP2 or 3. Here we discuss how CRLR/RAMP2 relates to adrenomedullin binding, pharmacology and pathophysiology, and how chemical cross-linking of receptor-ligand complexes in tissue relates to that in CRLR/RAMP2-expressing cells. CRLR, like other type II family G-protein-coupled receptors, signals via G(s) and adenylate cyclase activation.

CHRM1 (Muscarinic acetylcholine receptor M1) up-regulates the activity of [this protein] by binding.
  Evidence (PMID 35302493; Homo sapiens, HEK-293A cell; Subtype(s): GsL; Source: Bouvier; Cell line: HEK293T (Bouvier); % of 1' G protein subtype (GproteinDb merged): 38%): This study describes the development and validation of a genetically encoded ebBRET-based biosensor platform allowing live-cell mapping of GPCR-G protein coupling preferences covering 12 heterotrimeric G proteins. Profiling of 100 therapeutically relevant human GPCRs resulted in 1500 pathway-specific concentration-response curves and revealed a great diversity of coupling profiles ranging from exquisite selectivity to broad promiscuity.In our dataset, which is the first using unmodified GPCRs and Gα proteins (except for Gs), 29% of the receptors coupled to only one family, whereas others displayed more promiscuity by coupling to 2, 3, or 4 families (36%, 25%, and 10%, respectively).

CHRM2 (Muscarinic acetylcholine receptor M2) up-regulates the activity of [this protein] by binding.
  Evidence (PMID 35302493; Homo sapiens, HEK-293A cell; Subtype(s): GsL; Source: Bouvier; Cell line: HEK293T (Bouvier); % of 1' G protein subtype (GproteinDb merged): 32%): This study describes the development and validation of a genetically encoded ebBRET-based biosensor platform allowing live-cell mapping of GPCR-G protein coupling preferences covering 12 heterotrimeric G proteins. Profiling of 100 therapeutically relevant human GPCRs resulted in 1500 pathway-specific concentration-response curves and revealed a great diversity of coupling profiles ranging from exquisite selectivity to broad promiscuity.In our dataset, which is the first using unmodified GPCRs and Gα proteins (except for Gs), 29% of the receptors coupled to only one family, whereas others displayed more promiscuity by coupling to 2, 3, or 4 families (36%, 25%, and 10%, respectively).

CRHR1 (Corticotropin-releasing hormone receptor 1) up-regulates the activity of [this protein] by binding.
  Evidence (PMID 22869609): Previous studies have indicated that CRHR could couple to multiple Galpha proteins including Gs, Gi, and Gq/11 and then go on to induce changes in AC activity and activation of PLC-beta3
  Evidence (PMID 37742189; Homo sapiens, HEK-293A cell; Subtype(s): GsL; Source: Bouvier, Martemyanov; Cell line: HEK293T (Bouvier, Martemyanov); % of 1' G protein subtype (GproteinDb merged): 94%): Here, we quantitatively measure the enzymatic activity of GPCRs in living cells and reveal the G protein selectivity of 124 GPCRs with the exact rank order of their G protein preference. Using this information, we establish a classification of GPCRs by functional selectivity, discover the existence of a G12/13-coupled receptor, G15-coupled receptors, and a variety of subclasses for Gi/o-, Gq-, and Gs-coupled receptors, culminating in development of the predictive algorithm of G protein selectivity.
  Evidence (PMID 35302493; Homo sapiens, HEK-293A cell; Subtype(s): GsL; Source: Bouvier, Martemyanov; Cell line: HEK293T (Bouvier, Martemyanov); % of 1' G protein subtype (GproteinDb merged): 94%): This study describes the development and validation of a genetically encoded ebBRET-based biosensor platform allowing live-cell mapping of GPCR-G protein coupling preferences covering 12 heterotrimeric G proteins. Profiling of 100 therapeutically relevant human GPCRs resulted in 1500 pathway-specific concentration-response curves and revealed a great diversity of coupling profiles ranging from exquisite selectivity to broad promiscuity.In our dataset, which is the first using unmodified GPCRs and Gα proteins (except for Gs), 29% of the receptors coupled to only one family, whereas others displayed more promiscuity by coupling to 2, 3, or 4 families (36%, 25%, and 10%, respectively).

CRHR2 (Corticotropin-releasing hormone receptor 2) up-regulates the activity of [this protein] by binding.
  Evidence (PMID 37742189; Homo sapiens, HEK-293A cell; Subtype(s): GsL; Source: Bouvier, Martemyanov; Cell line: HEK293T (Bouvier, Martemyanov); % of 1' G protein subtype (GproteinDb merged): 100%): Here, we quantitatively measure the enzymatic activity of GPCRs in living cells and reveal the G protein selectivity of 124 GPCRs with the exact rank order of their G protein preference. Using this information, we establish a classification of GPCRs by functional selectivity, discover the existence of a G12/13-coupled receptor, G15-coupled receptors, and a variety of subclasses for Gi/o-, Gq-, and Gs-coupled receptors, culminating in development of the predictive algorithm of G protein selectivity.
  Evidence (PMID 35302493; Homo sapiens, HEK-293A cell; Subtype(s): GsL; Source: Bouvier, Martemyanov; Cell line: HEK293T (Bouvier, Martemyanov); % of 1' G protein subtype (GproteinDb merged): 100%): This study describes the development and validation of a genetically encoded ebBRET-based biosensor platform allowing live-cell mapping of GPCR-G protein coupling preferences covering 12 heterotrimeric G proteins. Profiling of 100 therapeutically relevant human GPCRs resulted in 1500 pathway-specific concentration-response curves and revealed a great diversity of coupling profiles ranging from exquisite selectivity to broad promiscuity.In our dataset, which is the first using unmodified GPCRs and Gα proteins (except for Gs), 29% of the receptors coupled to only one family, whereas others displayed more promiscuity by coupling to 2, 3, or 4 families (36%, 25%, and 10%, respectively).

DRD1 (Dopamine receptor D1) up-regulates the activity of [this protein] by binding.
  Evidence (PMID 31142646; Homo sapiens, HEK-293A cell; Subtype(s): Gq; Source: Bouvier, Lambert; Cell line: HEK293T (Bouvier); HEK293 (Lambert); % of 1' G protein subtype (GproteinDb merged): 15%): Here, we directly assess coupling between 14 representative GPCRs and 16 Gα subunits, including one wild-type Gα subunit from each of the four families and 12 chimeras with exchanged C termini. We use a sensitive bioluminescence resonance energy transfer (BRET) assay that provides control over both ligand and nucleotide binding, and allows direct comparison across G protein families. We find that the Gs- and Gq-coupled receptors we studied are relatively promiscuous and always couple to some extent to Gi1 heterotrimers. In contrast, Gi-coupled receptors are more selective. Our results with Gα subunit chimeras show that the Gα C terminus is important for coupling selectivity, but no more so than the Gα subunit core.
  Evidence (PMID 35302493; Homo sapiens, HEK-293A cell; Subtype(s): GsL; Source: Bouvier, Lambert, Martemyanov; Cell line: HEK293T (Bouvier, Martemyanov); HEK293 (Lambert); % of 1' G protein subtype (GproteinDb merged): 100%): This study describes the development and validation of a genetically encoded ebBRET-based biosensor platform allowing live-cell mapping of GPCR-G protein coupling preferences covering 12 heterotrimeric G proteins. Profiling of 100 therapeutically relevant human GPCRs resulted in 1500 pathway-specific concentration-response curves and revealed a great diversity of coupling profiles ranging from exquisite selectivity to broad promiscuity.In our dataset, which is the first using unmodified GPCRs and Gα proteins (except for Gs), 29% of the receptors coupled to only one family, whereas others displayed more promiscuity by coupling to 2, 3, or 4 families (36%, 25%, and 10%, respectively).
  Evidence (PMID 31160049; Homo sapiens; GPCR-Ga dataset): Here we systematically quantified ligand-induced interactions between 148 GPCRs and all 11 unique G alpha subunit C-termini. For each receptor, we probed chimeric G alpha subunit activation via a transforming growth factor-alpha (TGF alpha) shedding response in HEK293 cells lacking endogenous Gq/11- and G12/13- signaling.   We defined positive coupling if any member of the subfamily scored LogRAi ≥ -1 and negative coupling if all of the members scored LogRAi < -1 (Figure 3A-B). ROC analysis gives AUC = 0.78 (Figure S4A) when considering high-confidence known coupling data and suggested a threshold of LogRAi ≥ -1.0 for defining true couplings.   The score associated to this interaction has a LogRAi ≥ -1.0.
  Evidence (PMID 37742189; Homo sapiens, HEK-293A cell; Subtype(s): GsL; Source: Bouvier, Lambert, Martemyanov; Cell line: HEK293T (Bouvier, Martemyanov); HEK293 (Lambert); % of 1' G protein subtype (GproteinDb merged): 100%): Here, we quantitatively measure the enzymatic activity of GPCRs in living cells and reveal the G protein selectivity of 124 GPCRs with the exact rank order of their G protein preference. Using this information, we establish a classification of GPCRs by functional selectivity, discover the existence of a G12/13-coupled receptor, G15-coupled receptors, and a variety of subclasses for Gi/o-, Gq-, and Gs-coupled receptors, culminating in development of the predictive algorithm of G protein selectivity.

DRD5 (Dopamine receptor D5) up-regulates the activity of [this protein] by binding.
  Evidence (PMID 35302493; Homo sapiens, HEK-293A cell; Subtype(s): GsL; Source: Bouvier, Lambert, Martemyanov; Cell line: HEK293T (Bouvier, Martemyanov); HEK293 (Lambert); % of 1' G protein subtype (GproteinDb merged): 75%): This study describes the development and validation of a genetically encoded ebBRET-based biosensor platform allowing live-cell mapping of GPCR-G protein coupling preferences covering 12 heterotrimeric G proteins. Profiling of 100 therapeutically relevant human GPCRs resulted in 1500 pathway-specific concentration-response curves and revealed a great diversity of coupling profiles ranging from exquisite selectivity to broad promiscuity.In our dataset, which is the first using unmodified GPCRs and Gα proteins (except for Gs), 29% of the receptors coupled to only one family, whereas others displayed more promiscuity by coupling to 2, 3, or 4 families (36%, 25%, and 10%, respectively).
  Evidence (PMID 37742189; Homo sapiens, HEK-293A cell; Subtype(s): GsL; Source: Bouvier, Lambert, Martemyanov; Cell line: HEK293T (Bouvier, Martemyanov); HEK293 (Lambert); % of 1' G protein subtype (GproteinDb merged): 75%): Here, we quantitatively measure the enzymatic activity of GPCRs in living cells and reveal the G protein selectivity of 124 GPCRs with the exact rank order of their G protein preference. Using this information, we establish a classification of GPCRs by functional selectivity, discover the existence of a G12/13-coupled receptor, G15-coupled receptors, and a variety of subclasses for Gi/o-, Gq-, and Gs-coupled receptors, culminating in development of the predictive algorithm of G protein selectivity.
  Evidence (PMID 31160049; Homo sapiens; GPCR-Ga dataset): Here we systematically quantified ligand-induced interactions between 148 GPCRs and all 11 unique G alpha subunit C-termini. For each receptor, we probed chimeric G alpha subunit activation via a transforming growth factor-alpha (TGF alpha) shedding response in HEK293 cells lacking endogenous Gq/11- and G12/13- signaling.   We defined positive coupling if any member of the subfamily scored LogRAi ≥ -1 and negative coupling if all of the members scored LogRAi < -1 (Figure 3A-B). ROC analysis gives AUC = 0.78 (Figure S4A) when considering high-confidence known coupling data and suggested a threshold of LogRAi ≥ -1.0 for defining true couplings.   The score associated to this interaction has a LogRAi ≥ -1.0.

EDNRA (Endothelin-1 receptor) up-regulates the activity of [this protein] by binding.
  Evidence (PMID 31160049; Homo sapiens; GPCR-Ga dataset): Here we systematically quantified ligand-induced interactions between 148 GPCRs and all 11 unique G alpha subunit C-termini. For each receptor, we probed chimeric G alpha subunit activation via a transforming growth factor-alpha (TGF alpha) shedding response in HEK293 cells lacking endogenous Gq/11- and G12/13- signaling.   We defined positive coupling if any member of the subfamily scored LogRAi ≥ -1 and negative coupling if all of the members scored LogRAi < -1 (Figure 3A-B). ROC analysis gives AUC = 0.78 (Figure S4A) when considering high-confidence known coupling data and suggested a threshold of LogRAi ≥ -1.0 for defining true couplings.   The score associated to this interaction has a LogRAi ≥ -1.0.
  Evidence (PMID 35302493; Homo sapiens, HEK-293A cell; Subtype(s): GsL; Source: Bouvier; Cell line: HEK293T (Bouvier); % of 1' G protein subtype (GproteinDb merged): 20%): This study describes the development and validation of a genetically encoded ebBRET-based biosensor platform allowing live-cell mapping of GPCR-G protein coupling preferences covering 12 heterotrimeric G proteins. Profiling of 100 therapeutically relevant human GPCRs resulted in 1500 pathway-specific concentration-response curves and revealed a great diversity of coupling profiles ranging from exquisite selectivity to broad promiscuity.In our dataset, which is the first using unmodified GPCRs and Gα proteins (except for Gs), 29% of the receptors coupled to only one family, whereas others displayed more promiscuity by coupling to 2, 3, or 4 families (36%, 25%, and 10%, respectively).

EDNRB (Endothelin receptor type B) up-regulates the activity of [this protein] by binding.
  Evidence (PMID 31160049; Homo sapiens; GPCR-Ga dataset): Here we systematically quantified ligand-induced interactions between 148 GPCRs and all 11 unique G alpha subunit C-termini. For each receptor, we probed chimeric G alpha subunit activation via a transforming growth factor-alpha (TGF alpha) shedding response in HEK293 cells lacking endogenous Gq/11- and G12/13- signaling.   We defined positive coupling if any member of the subfamily scored LogRAi ≥ -1 and negative coupling if all of the members scored LogRAi < -1 (Figure 3A-B). ROC analysis gives AUC = 0.78 (Figure S4A) when considering high-confidence known coupling data and suggested a threshold of LogRAi ≥ -1.0 for defining true couplings.   The score associated to this interaction has a LogRAi ≥ -1.0.

Regulated entity: GNAS (part 1 of 3)
Identifier: P63092
Protein name: Guanine nucleotide-binding protein G(s) subunit alpha isoforms short